Possible Mus musculus genes, matched automatically to the figure's text: Trpv1, Mrgpra3, Plcb3

Caption: Comparison of signal transduction pathways for itch. (A) Histamine (his) is a ligand for H1R that activates TRPV1 via phoszpholipase intermediaries PLCβ3 and PLA2. (B) Chloroquine (CQ) activates MrgprA3 leading to TRP channel opening, but the intermediate steps in the pathway are unknown. In the case of both pruritogens, TRPs permit Ca2+ influx, which may also have a signaling role.
Paper: Itch: Cells, Molecules, and Circuits. Kush N. Patel, et al. ACS Chem Neurosci. 2011 Jan 19;2(1):17-25. PMC3123905, F2
Pathway figure: Signal transduction pathways for itch
